Isopentenyl diphosphate biosynthesis via DXP pathway in Ehrlichia sennetsu (strain ATCC VR-367 / Miyayama) (Neorickettsia sennetsu)

Class: Isoprenoid biosynthesis

Sub-pathway: isopentenyl diphosphate from 1-deoxy-D-xylulose 5-phosphate
Step 2 of 6: 2-C-methyl-D-erythritol 4-phosphate cytidylyltransferase, gene ispD (NSE_0178), UniProt Q2GEM3, EC 2.7.7.60
  2-C-methyl-D-erythritol 4-phosphate + CTP + H(+) = 4-CDP-2-C-methyl-D-erythritol + diphosphate [RHEA:13429]
  Function: Catalyzes the formation of 4-diphosphocytidyl-2-C-methyl-D-erythritol from CTP and 2-C-methyl-D-erythritol 4-phosphate (MEP).
  Evidence for the pathway: by sequence model
Step 3 of 6: 4-diphosphocytidyl-2-C-methyl-D-erythritol kinase, gene ispE (NSE_0720), UniProt Q2GD50, EC 2.7.1.148
  4-CDP-2-C-methyl-D-erythritol + ATP = 4-CDP-2-C-methyl-D-erythritol 2-phosphate + ADP + H(+) [RHEA:18437]
  Function: Catalyzes the phosphorylation of the position 2 hydroxy group of 4-diphosphocytidyl-2C-methyl-D-erythritol.
  Evidence for the pathway: by sequence model
Step 4 of 6: 2-C-methyl-D-erythritol 2,4-cyclodiphosphate synthase, gene ispF (NSE_0134), UniProt Q2GER2, EC 4.6.1.12
  4-CDP-2-C-methyl-D-erythritol 2-phosphate = 2-C-methyl-D-erythritol 2,4-cyclic diphosphate + CMP [RHEA:23864]
  Cofactors: a divalent metal cation
  Function: Involved in the biosynthesis of isopentenyl diphosphate (IPP) and dimethylallyl diphosphate (DMAPP), two major building blocks of isoprenoid compounds. Catalyzes the conversion of 4-diphosphocytidyl-2-C-methyl-D-erythritol 2-phosphate (CDP-ME2P) to 2-C-methyl-D-erythritol 2,4-cyclodiphosphate (ME-CPP) with a corresponding release of cytidine 5-monophosphate (CMP).
  Evidence for the pathway: by sequence model
Step 6 of 6: 4-hydroxy-3-methylbut-2-enyl diphosphate reductase, gene ispH (NSE_0438), UniProt Q2GDX3, EC 1.17.7.4
  isopentenyl diphosphate + 2 oxidized [2Fe-2S]-[ferredoxin] + H2O = (2E)-4-hydroxy-3-methylbut-2-enyl diphosphate + 2 reduced [2Fe-2S]-[ferredoxin] + 2 H(+) [RHEA:24488]
  dimethylallyl diphosphate + 2 oxidized [2Fe-2S]-[ferredoxin] + H2O = (2E)-4-hydroxy-3-methylbut-2-enyl diphosphate + 2 reduced [2Fe-2S]-[ferredoxin] + 2 H(+) [RHEA:24825]
  Cofactors: [4Fe-4S] cluster
  Evidence for the pathway: by sequence model
